CATSPER3+CATSPERD
Organism: Homo sapiens

Ligands in cell-cell communication lists:
1. Progesterone (made or released through HSD3B1): listed by CellChatDB v2, CellPhoneDB v5; Progesterone signalling; non-protein signaling; Signaling by Progesterone; ligand-receptor
2. HSD3B1 (3 beta-hydroxysteroid dehydrogenase/Delta 5-->4-isomerase type 1): listed by OmniPath ligrecextra